CHIC2 (cysteine-rich hydrophobic domain 2)
Signalling relations curated in SPIKE. Organism: Homo sapiens.

Interacts with: CATSPER1 (IP) [PMID 16189514]; KRTAP4-12 (IP) [PMID 16189514, 16713569]; PLEKHF2 (IP) [PMID 16189514]; MDFI (IP) [PMID 16189514, 16713569]; TOP3B (IP) [PMID 16189514]; HOXA1 (IP) [PMID 16189514]; TUBGCP4 (Y2H) [PMID 19060904]; U2AF2 (IP) [PMID 16189514, 16713569]; OTX1 (IP) [PMID 16189514]